Causal activity model. Organism: Danio rerio.

1. activity of desma [PMID 33820917]
   is causally upstream of or within regulation of calcium ion transport into cytosol [PMID 33820917]

Gene products: desma

Model: Regulation of calcium ion transport into cytosol enabled by desma Drer